OptFlux repository model iSO783: Cysteine Metabolism
Organism: Shewanella oneidensis MR-1
11 reactions and 16 genes.

- O Acetyl L serine + Hydrogen sulfide -> Acetate + L Cysteine in the cytosol. cysteine synthase (EC 4.2.99.8), encoded by SO2903 or SO3598.
- 2 Oxoglutarate + L Cysteine <-> L Glutamate + Mercaptopyruvate in the cytosol. aspartate transaminase (EC 2.6.1.1), encoded by SO2350 or SO2406.
- Mercaptopyruvate + Sulfite -> Pyruvate + Thiosulfate in the cytosol. 3 mercaptopyruvate sulfurtransferase (EC 2.8.1.2), encoded by SO1261.
- O Acetyl L serine + Thiosulfate -> Acetate + S Sulfo L cysteine in the cytosol. O acetyl L serine sulfhydrylase (EC 2.5.1.47), encoded by SO4056 or SO3598.
- ATP + L Cysteine + tRNA Cys HOX -> AMP + L Cysteinyl tRNA Cys + Diphosphate in the cytosol. Cysteinyl tRNA synthetase (EC 6.1.1.16), encoded by SO1791.
- L Cystathionine + H2O -> L Homocysteine + Ammonium + Pyruvate in the cytosol. cystathionine b lyase (EC 4.4.1.8), encoded by SO2191.
- ATP + GTP + H2O + Sulfate -> Adenosine 5 phosphosulfate + GDP + Phosphate + Diphosphate in the cytosol. sulfate adenylyltransferase (EC 2.7.7.4), encoded by SO3726 and SO3727.
- Adenosine 5 phosphosulfate + ATP -> ADP + H + 3 Phosphoadenylyl sulfate in the cytosol. adenylyl sulfate kinase (EC 2.7.1.25), encoded by SO3723.
- 3 Phosphoadenylyl sulfate + Reduced thioredoxin -> 2 H + Adenosine 3 5 bisphosphate + Sulfite + Oxidized thioredoxin in the cytosol. phosphoadenylyl sulfate reductase thioredoxin (EC 1.8.4.8), encoded by SO3736.
- H2O + Adenosine 3 5 bisphosphate -> AMP + Phosphate in the cytosol. 3 5 bisphosphate nucleotidase (EC 3.1.3.7), encoded by SO0191 or SO1655.
- 3 H2O + Hydrogen sulfide + 3 NADP+ <-> 4 H + 3 Nicotinamide adenine dinucleotide phosphate reduced + Sulfite in the cytosol. sulfite reductase NADPH2 (EC 1.8.1.2), encoded by SO3737 and SO3738.